# RIMS1 (regulating synaptic membrane exocytosis 1)

Organism: Homo sapiens
Source: CollecTRI2
Regulator class: other regulator or complex
Content: signed links from curated resources and from text mining of abstracts (ExTRI2); counts in brackets are statements of an increase or a decrease

Activated targets (1):
- UNC13A (unc-13 homolog A): GOA
